NAD(P)H-quinone oxidoreductase subunit K
KEGG ortholog K05582
Symbol: ndhK
EC: 7.1.1.2

[Reactions catalysed]
Ubiquinone + NADH + H+ + 4 H+ <=> Ubiquinol + NAD+ + 4 H+ (R11945)

[Pathways]
Oxidative phosphorylation (map00190)
Metabolic pathways (map01100)

[Modules]
NAD(P)H:quinone oxidoreductase, chloroplasts and cyanobacteria (M00145)

[Functional classification]
Enzymes > 7. Translocases > 7.1  Catalysing the translocation of protons > 7.1.1  Linked to oxidoreductase reactions > 7.1.1.2  NADH:ubiquinone reductase (H+-translocating)

[Genes in model organisms]
Arabidopsis thaliana (thale cress): ndhK
Oryza sativa japonica (Japanese rice): ndhK
Synechocystis sp. PCC 6803: ndhK2, ndhK

[Cross-references]
COG: COG0377
GO: 0008137
